# Calcium lactobionate (USP)
KEGG drug D03296
Also called: Calcium lactobionate dihydrate

Properties
- Formula: (C12H21O12)2. 2H2O. Ca
- Exact mass: 790.1903
- Mol weight: 790.68

Efficacy
- Supplement (calcium)

Cross-references
- CAS: 110638-68-1
- PubChem: 17397447
- LigandBox: D03296
